Text mining of the figure suggests these Homo sapiens genes: CASP2, BCL2, CASP7, MAPK8, CASP6, MAPK10, MAPK9, CASP1, CASP8, CASP5, CASP4, ERN1, CASP9, CASP10, CASP14, CASP12, CASP3

Caption: Proposed mechanism of IRE1-associated apoptosis and regulation of the same by P5. This figure illustrates the basic scheme of P5 control of IRE1 signaling, and also represents the key signaling events that are associated with constitutive IRE1 signaling in the presence of prolonged ER stress, or on depletion of P5. The mechanism of the P5/IRE1 interaction has been derived from the work of Eletto et al., published in 2014. All of the molecules have been labeled in the figure; the “P” represents phosphorylation of a given molecule within the pathway
Paper: The P5 disulfide switch: taming the aging unfolded protein response. Akash Mathew. Cell Stress Chaperones. 2015 Sep;20(5):743-751. PMC4529870, Fig. 3
Pathway figure: IRE1-associated apoptosis and regulation of the same by P5
